Ribosomal RNA (rRNA) RNA-processing pathway in AD
Unraveling the molecular mechanisms in severe Alzheimer’s disease based on transcriptomic data using next generation knowledge discovery methods. Hind A. Alkhatabi, et al. Pak J Med Sci. 2026 Jan;42(1). PMC12927158, F2

Ribosomal RNA (rRNA) RNA-processing pathway in AD. The downregulated genes involved in the rRNA processing canonical pathway were obtained from IPA software (based on negative Z-scores, highlighted in blue) in severe AD
